Drug: Acetylleucine (INN)
KEGG drug D07350
Also called: Tanganil (TN)

[Properties]
- Formula: C8H15NO3
- Exact mass: 173.1052
- Mol weight: 173.21

[Efficacy]
- Antivertigo

[Classification]
- Anatomical Therapeutic Chemical (ATC) classification > N NERVOUS SYSTEM > N07 OTHER NERVOUS SYSTEM DRUGS > N07C ANTIVERTIGO PREPARATIONS > N07CA Antivertigo preparations > N07CA04 Acetylleucine

[Comment]
- ATC code: N07CA04

[Cross-references]
- CAS: 99-15-0
- PubChem: 51091687
- LigandBox: D07350
- NIKKAJI: J215.274F
